Text mining of the figure suggests these Homo sapiens genes: SMAD4, SMAD2, SMAD3, AGTR1, TRPC1, TRPC3, ORAI1

Caption: Schematic illustration of the proposed mechanisms for cardioprotection of lithium in REM sleep deprivation. Lithium may improve ventricular dysfunction and cardiac fibrosis in REM sleep-deprived hearts via the downregulation of the transforming growth factor beta signaling pathway, angiotensin II cascade, and store-operated Ca2+ entry. Abbreviations: α-SMA = α-smooth muscle actin; AGTR1 = angiotensin II receptor type 1; NF-κB = nuclear factor kappa B; Orai1 = calcium release-activated calcium channel protein 1; REM = rapid eye movement; TGF-β = transforming growth factor beta; TGF-β R1 = transforming growth factor beta receptor 1; TRPC1 = transient receptor potential canonical 1 channel; TRPC3 = transient receptor potential canonical 1 channel.
Paper: Lithium Treatment Improves Cardiac Dysfunction in Rats Deprived of Rapid Eye Movement Sleep. Pao-Huan Chen, et al. Int J Mol Sci. 2022 Oct;23(19):11226. PMC9570242, F6
Pathway figure: Lithium Treatment Improves Cardiac Dysfunction in Rats Deprived of Rapid Eye Movement Sleep
